Disease: Hyperalphalipoproteinemia
KEGG disease H01199
Category: Inherited metabolic disorder

Hyperalphalipoproteinemia (HALP) is a condition of elevated high-density lipoprotein cholesterol (HDL-C) level caused by a variety of genetic and environmental factors. The most important cause of primary HALP is a genetic deficiency of CETP, which has been reported mainly from Japan. A mutation in APOC3 gene is also associated in some families. Familial HALP often coexists with longevity, and that higher HDL-C levels are found among healthy elderly. HALP is also associated with some diseases. Recent studies have shown that hetero and homozygosity for CETP gene mutations are associated with an increased coronary artery disease (CAD) risk.

## Genes
- (HALP1) CETP (cholesteryl ester transfer protein)
- (HALP2) APOC3 (apolipoprotein C3)

## Pathways
- Cholesterol metabolism (hsa04979)
- PPAR signaling pathway (hsa03320)

## Classification
- Human diseases in ICD-11 classification > 05 Endocrine, nutritional or metabolic diseases > Metabolic disorders > Disorders of lipoprotein metabolism or certain specified lipidaemias > 5C80  Hyperlipoproteinaemia

## Cross-references
- ICD-11: 5C80.3
- MeSH: C564591 C566270
- OMIM: 143470 614028

## References
- Yamashita S et al. Molecular biology and pathophysiological aspects of plasma cholesteryl ester transfer protein. Biochim Biophys Acta 1529:257-75 (2000) PMID:11111094 [HALP1]
- Pollin TI et al. A null mutation in human APOC3 confers a favorable plasma lipid profile and apparent cardioprotection. Science 322:1702-5 (2008) PMID:19074352 [HALP2]
- von Eckardstein A et al. Apolipoprotein C-III(Lys58----Glu). Identification of an apolipoprotein C-III variant in a family with hyperalphalipoproteinemia. J Clin Invest 87:1724-31 (1991) PMID:2022742 [HALP2]
